mei3
Schizosaccharomyces pombe, Gene Ontology annotations (PomBase)

Regulator gene: SPBC119.04, meiosis inducing protein Mei3;protein Mei3

Repressed targets (1):
- pat1 (SPBC19C2.05), serine/threonine protein kinase Ran1/Pat1: target of protein serine/threonine kinase inhibitor activity, direct assay, during or as part of cell cycle switching, mitotic to meiotic cell cycle, PMID 3357510; target of protein serine/threonine kinase inhibitor activity, direct assay, during or as part of cell cycle switching, mitotic to meiotic cell cycle, PMID 8945514
